Benzo(a)pyrene
Oryzias latipes, Comparative Toxicogenomics Database, MeSH D001564

Benzo(a)pyrene results in increased expression of mRNA:
- APOA1, BHMT, EEF2, F2, HPX, LIM2.1, MATN1, PTGDS, SERPINA1, TF, TPMT, UPP2 (PMID 20440473)

Benzo(a)pyrene results in decreased expression of mRNA:
- ALDOA, FGB, MATN1 (PMID 20440473)

Interactions in context:
- alpha-naphthoflavone inhibits the reaction [Benzo(a)pyrene results in increased expression of and results in increased activity of CYP1A protein] (PMID 15519607)
- Benzo(a)pyrene results in increased expression of and results in increased activity of CYP1A protein (PMID 15519607)
- CYP1A protein affects the metabolism of Benzo(a)pyrene (PMID 15519607)
- Dehydroepiandrosterone inhibits the reaction [Benzo(a)pyrene results in increased expression of and results in increased activity of CYP1A protein] (PMID 15519607)
